Regulon: LiuR regulon
Organism: Vibrio shilonii AK1
Source: RegPrecise 3
Regulator type: Transcription factor
Regulation mode: repressor
Size: 16 genes in 4 operons
Method: comparative genomics reconstruction; positions are relative to the first gene's start codon
Biological process: Branched-chain amino acid degradation
Regulator family: MerR
Regulator locus tag: VSAK1_15262
Regulog: LiuR - Vibrionales

Regulated operons:
Operon etfD
  Site: GTTTACGTTTACGTCAAC at -94 (score 6)
  etfD (VSAK1_15217): Electron transfer flavoprotein-ubiquinone oxidoreductase (EC 1.5.5.1)
Operon etfB-etfA
  Site: GTTGACGTAAACGTAAAC at -74 (score 6)
  etfB (VSAK1_15212): Electron transfer flavoprotein, beta subunit
  etfA (VSAK1_15207): Electron transfer flavoprotein, alpha subunit
Operon ivdA-ivdB-ivdC-ivdD-ivdE-ivdF-ivdF-ivdG
  Site: CTTTACGTTTACGTAAAT at -107 (score 5.9)
  ivdA (VSAK1_15257): 3-ketoacyl-CoA thiolase [isoleucine degradation] (EC 2.3.1.16)
  ivdB (VSAK1_15252): Methylmalonate-semialdehyde dehydrogenase (EC 1.2.1.27)
  ivdC (VSAK1_15247): Branched-chain acyl-CoA dehydrogenase (EC 1.3.99.12)
  ivdD (VSAK1_15242): 3-hydroxyisobutyryl-CoA hydrolase (EC 3.1.2.4)
  ivdE (VSAK1_15237): Enoyl-CoA hydratase [valine degradation] (EC 4.2.1.17) / Enoyl-CoA hydratase [isoleucine degradation] (EC 4.2.1.17)
  ivdF (VSAK1_15232): 3-hydroxyisobutyrate dehydrogenase (EC 1.1.1.31)
  ivdF (VSAK1_15227): 3-hydroxyisobutyrate dehydrogenase (EC 1.1.1.31)
  ivdG (VSAK1_15222): 3-hydroxyacyl-CoA dehydrogenase [isoleucine degradation] (EC 1.1.1.35)
Operon liuR-liuA-liuB-liuC-liuE
  Site: ATTTACGTAAACGTAAAG at -155 (score 5.9)
  liuR (VSAK1_15262): Predicted transcriptional regulator LiuR of leucine degradation pathway, MerR family
  liuA (VSAK1_15267): Isovaleryl-CoA dehydrogenase (EC 1.3.99.10)
  liuB (VSAK1_15272): Methylcrotonyl-CoA carboxylase carboxyl transferase subunit (EC 6.4.1.4)
  liuC (VSAK1_15277): Methylglutaconyl-CoA hydratase (EC 4.2.1.18)
  liuE (VSAK1_15282): Hydroxymethylglutaryl-CoA lyase (EC 4.1.3.4)
